Pathway figure: TRIM25 regulates the RIG-I- and MDA5-mediated antiviral and TRAF2/TNFA signaling pathways
Paper: The Function of TRIM25 in Antiviral Defense and Viral Immune Evasion. Qianxun Liu, et al. Viruses. 2025 May;17(5). PMC12115990, F3
Candidate Homo sapiens genes, from OCR of the figure and alias matching: CTD, TRIM25, TRIM65, MAVS, TRAF2, TRAF3, TRAF6, IRF3, TNF

Caption: TRIM25 regulates the RIG-I- and MDA5-mediated antiviral and TRAF2/TNFα signaling pathways. RIG-I/MDA5 remains in a closed conformation until the binding of viral RNA to open the RIG-I CARDs domain. TRIM25 ubiquitinates RIG-I to trigger RIG-I/IFN signaling. TRIM25 also binds to 14-3-3ε to enable RIG-I activation and accumulation and interacts with TRAF6 to induce downstream signaling. In addition, TRIM25 can modify TRAF2, a member of the TRAF family, independently of RIG-I/MDA5 signaling. (This figure was created using BioRender. Liu, Q.X. https://BioRender.com/h64h569, accessed on 17 March 2025)
